Ursodeoxycholic Acid
Mus musculus, Comparative Toxicogenomics Database, MeSH D014580

Ursodeoxycholic Acid results in increased expression of mRNA:
- Abcb4, Abcg5, Abcg8, Fabp6, Fgf15, Nfe2l2, Nr0b2, Nr1h4, Slc10a2, Slc51a, Slc51b, Slco1b2 (PMID 25582706)
- Abcc4, Ahr, Gclc, Gsta2, Nqo1, Nr1i2, Nr5a2, Prdx1, Slco1a4, Ugt1a1 (PMID 18687751)
- Abcb11, Abcc2 (PMID 11438506)
- Abcc3 (PMID 12971955)

Ursodeoxycholic Acid results in decreased expression of mRNA:
- Abcb11, Atp8b1, Cyp27a1, Cyp3a11, Cyp8b1 (PMID 25582706)
- Cxcl2, Tnf (PMID 17888421)
- Cyp7a1, Cyp7b1 (PMID 20671298)
- Slco1a1 (PMID 11438506)

Ursodeoxycholic Acid results in increased expression of protein:
- Abcc3, Abcc4, Gclc, Nqo1, Prdx1 (PMID 18687751)
- Abcb11, Abcc2 (PMID 11438506)
- Slc10a1 (PMID 25582706)

Ursodeoxycholic Acid affects the expression of protein:
- Abcc3, Abcc4, Cyp2b10, Cyp3a11, Sult2a1 (PMID 16472600)

Ursodeoxycholic Acid results in decreased expression of protein:
- Cxcl2, Tnf (PMID 17888421)
- Slco1a1 (PMID 11438506)

Ursodeoxycholic Acid results in decreased secretion of protein:
- Cxcl2, Il6, Tnf (PMID 17888421)

Ursodeoxycholic Acid affects the expression of mRNA:
- Slc10a1, Slco1a4 (PMID 25582706)

Ursodeoxycholic Acid results in decreased activity of protein:
- Mpo (PMID 17888421)

Ursodeoxycholic Acid results in increased localization of protein:
- Nfe2l2 (PMID 18687751)

Ursodeoxycholic Acid results in decreased degradation of protein:
- Nfkbia (PMID 15473667)

Interactions in context:
- NFE2L2 affects the reaction [Ursodeoxycholic Acid results in increased expression of ABCC2 mRNA] (PMID 18687751)
- NFE2L2 affects the reaction [Ursodeoxycholic Acid results in increased expression of ABCC2 protein] (PMID 18687751)
- NFE2L2 affects the reaction [Ursodeoxycholic Acid results in increased expression of ABCC3 mRNA] (PMID 18687751)
- NFE2L2 affects the reaction [Ursodeoxycholic Acid results in increased expression of ABCC3 protein] (PMID 18687751)
- NFE2L2 affects the reaction [Ursodeoxycholic Acid results in increased expression of ABCC4 mRNA] (PMID 18687751)
- NFE2L2 affects the reaction [Ursodeoxycholic Acid results in increased expression of ABCC4 protein] (PMID 18687751)
- AHR gene mutant form inhibits the reaction [Tetrachlorodibenzodioxin results in decreased secretion of Ursodeoxycholic Acid] (PMID 29452137)
- AHR gene mutant form results in increased secretion of Ursodeoxycholic Acid (PMID 32679164)
- Ursodeoxycholic Acid inhibits the reaction [1-Naphthylisothiocyanate results in increased expression of ALPL protein] (PMID 37968239)
- Ursodeoxycholic Acid inhibits the reaction [Ethinyl Estradiol results in increased expression of ALPL protein] (PMID 38244730)
- Ursodeoxycholic Acid inhibits the reaction [Tetrachlorodibenzodioxin results in increased localization of ARNT protein] (PMID 14761680)
- Ursodeoxycholic Acid inhibits the reaction [[Isoniazid co-treated with Rifampin] results in increased expression of BAX protein] (PMID 21419764)
- Ursodeoxycholic Acid inhibits the reaction [[Isoniazid co-treated with Rifampin] results in decreased expression of BCL2 protein] (PMID 21419764)
- Ursodeoxycholic Acid inhibits the reaction [CAR2 results in increased expression of IL2 mRNA] (PMID 15816485)
- Ursodeoxycholic Acid analog inhibits the reaction [[Galactosamine co-treated with Lipopolysaccharides] results in increased activity of CASP3 protein] (PMID 21146893)
- Ursodeoxycholic Acid inhibits the reaction [[Isoniazid co-treated with Rifampin] results in increased activity of CASP3 protein] (PMID 21419764)
- Ursodeoxycholic Acid analog inhibits the reaction [[Galactosamine co-treated with Lipopolysaccharides] results in increased activity of CASP7 protein] (PMID 21146893)
- Ursodeoxycholic Acid analog inhibits the reaction [[Galactosamine co-treated with Lipopolysaccharides] results in increased activity of CASP8 protein] (PMID 21146893)
- Ursodeoxycholic Acid analog inhibits the reaction [[Galactosamine co-treated with Lipopolysaccharides] results in increased expression of CCL2 mRNA] (PMID 21146893)
- Ursodeoxycholic Acid analog inhibits the reaction [[Galactosamine co-treated with Lipopolysaccharides] results in increased secretion of CCL2 protein] (PMID 21146893)
- Ursodeoxycholic Acid analog inhibits the reaction [[Galactosamine co-treated with Lipopolysaccharides] results in increased expression of CCL5 mRNA] (PMID 21146893)
- Ursodeoxycholic Acid analog inhibits the reaction [[Galactosamine co-treated with Lipopolysaccharides] results in increased secretion of CCL5 protein] (PMID 21146893)
- Ursodeoxycholic Acid inhibits the reaction [Ethinyl Estradiol results in increased expression of CXCL10 mRNA] (PMID 38244730)
- Ursodeoxycholic Acid inhibits the reaction [Ethinyl Estradiol results in increased expression of CXCL9 mRNA] (PMID 38244730)
- NFE2L2 affects the reaction [Ursodeoxycholic Acid results in increased expression of GCLC mRNA] (PMID 18687751)
- Ursodeoxycholic Acid inhibits the reaction [1-Naphthylisothiocyanate results in increased expression of GOT1 protein] (PMID 37968239)
- Ursodeoxycholic Acid inhibits the reaction [3,5-diethoxycarbonyl-1,4-dihydrocollidine results in increased expression of GOT1 protein] (PMID 38104874)
- Ursodeoxycholic Acid inhibits the reaction [3,5-diethoxycarbonyl-1,4-dihydrocollidine results in increased expression of GPT protein] (PMID 38104874)
- Ursodeoxycholic Acid inhibits the reaction [Ethinyl Estradiol results in increased expression of GPT protein] (PMID 38244730)
- Ursodeoxycholic Acid inhibits the reaction [3,5-diethoxycarbonyl-1,4-dihydrocollidine results in increased expression of HIF1A mRNA] (PMID 38104874)
- Ursodeoxycholic Acid inhibits the reaction [3,5-diethoxycarbonyl-1,4-dihydrocollidine results in increased expression of HIF1A protein] (PMID 38104874)
- HSD11B1 gene mutant form results in increased abundance of Ursodeoxycholic Acid (PMID 25061560)
- IL10 gene mutant form results in decreased abundance of Ursodeoxycholic Acid (PMID 27580383)
- Ursodeoxycholic Acid inhibits the reaction [3,5-diethoxycarbonyl-1,4-dihydrocollidine results in increased secretion of IL1B protein] (PMID 38104874)
- Ursodeoxycholic Acid inhibits the reaction [3,5-diethoxycarbonyl-1,4-dihydrocollidine results in increased expression of IL6 mRNA] (PMID 38104874)
- Ursodeoxycholic Acid inhibits the reaction [3,5-diethoxycarbonyl-1,4-dihydrocollidine results in increased expression of IL6 protein] (PMID 38104874)
- Ursodeoxycholic Acid inhibits the reaction [3,5-diethoxycarbonyl-1,4-dihydrocollidine results in increased secretion of IL6 protein] (PMID 38104874)
- NFE2L2 affects the reaction [Ursodeoxycholic Acid results in increased expression of NR1I2 mRNA] (PMID 18687751)
- NFE2L2 affects the reaction [Ursodeoxycholic Acid results in increased expression of NR5A2 mRNA] (PMID 18687751)
- Ursodeoxycholic Acid inhibits the reaction [[Azoxymethane co-treated with Dextran Sulfate] results in increased expression of NOS2 mRNA] (PMID 17438113)
- Ursodeoxycholic Acid inhibits the reaction [[Azoxymethane co-treated with Dextran Sulfate] results in increased expression of PCNA protein] (PMID 17438113)
- Ursodeoxycholic Acid inhibits the reaction [Ethinyl Estradiol results in increased expression of RORC mRNA] (PMID 38244730)
- Ursodeoxycholic Acid inhibits the reaction [SLC27A5 protein results in increased uptake of Fatty Acids] (PMID 22531947)
- Ursodeoxycholic Acid inhibits the reaction [3,5-diethoxycarbonyl-1,4-dihydrocollidine results in increased expression of STAT3 mRNA] (PMID 38104874)
- Ursodeoxycholic Acid inhibits the reaction [3,5-diethoxycarbonyl-1,4-dihydrocollidine results in increased expression of STAT3 protein] (PMID 38104874)
- Ursodeoxycholic Acid inhibits the reaction [3,5-diethoxycarbonyl-1,4-dihydrocollidine results in increased expression of TNF mRNA] (PMID 38104874)
- Ursodeoxycholic Acid inhibits the reaction [3,5-diethoxycarbonyl-1,4-dihydrocollidine results in increased expression of TNF protein] (PMID 38104874)
- Ursodeoxycholic Acid inhibits the reaction [3,5-diethoxycarbonyl-1,4-dihydrocollidine results in increased secretion of TNF protein] (PMID 38104874)
- Ursodeoxycholic Acid inhibits the reaction [[Azoxymethane co-treated with Dextran Sulfate] results in increased expression of TNF mRNA] (PMID 17438113)
- Ursodeoxycholic Acid inhibits the reaction [Cisplatin results in increased expression of TRP53 protein] (PMID 18558085)

Effects on cell and tissue processes:
- Ursodeoxycholic Acid analog inhibits the reaction [[Galactosamine co-treated with Lipopolysaccharides] results in increased apoptotic process], in Liver (PMID 21146893)
- Ursodeoxycholic Acid inhibits the reaction [Cisplatin results in increased apoptotic process], in Sensory Receptor Cells, Cell Line (PMID 18558085)
- [Chlorpromazine results in increased bile acid and bile salt transport] which results in increased uptake of Ursodeoxycholic Acid, in Liver (PMID 35708773)
- [Dexamethasone affects bile acid biosynthetic process] which results in decreased abundance of Ursodeoxycholic Acid, in Liver (PMID 29222744)
- [[Dexamethasone co-treated with Ibuprofen] affects bile acid biosynthetic process] which results in decreased abundance of Ursodeoxycholic Acid, in Liver (PMID 29222744)
- [1-Naphthylisothiocyanate affects bile acid metabolic process] which results in decreased abundance of Ursodeoxycholic Acid, in Bile (PMID 37348807)
- [1-Naphthylisothiocyanate affects bile acid metabolic process] which results in increased abundance of Ursodeoxycholic Acid, in Plasma (PMID 32579994)
- [beta-hexachlorocyclohexane affects bile acid metabolic process] which results in decreased abundance of Ursodeoxycholic Acid, in Gallbladder (PMID 28392238)
- [Dichlorodiphenyl Dichloroethylene affects bile acid metabolic process] which results in decreased abundance of Ursodeoxycholic Acid, in Gallbladder (PMID 28392238)
- [[enilconazole results in increased modulation of biological quality in another organism] which results in increased bile acid metabolic process] which affects the abundance of Ursodeoxycholic Acid, in Serum (PMID 32814239)
- [senecionine affects bile acid metabolic process] which results in increased abundance of Ursodeoxycholic Acid, in Serum (PMID 38703205)
- SEW2871 inhibits the reaction [[1-Naphthylisothiocyanate affects bile acid metabolic process] which results in increased abundance of Ursodeoxycholic Acid], in Plasma (PMID 32579994)
- [[tectorigenin co-treated with 1-Naphthylisothiocyanate] affects bile acid metabolic process] which results in increased abundance of Ursodeoxycholic Acid, in Plasma (PMID 37348807)
- [Tetrachlorodibenzodioxin affects bile acid secretion] which results in decreased secretion of Ursodeoxycholic Acid, in Bile (PMID 29452137)
- [1-(2-cyano-3,12-dioxooleana-1,9-dien-28-oyl) imidazole results in increased canalicular bile acid transport] which results in decreased abundance of Ursodeoxycholic Acid, in Serum (PMID 32738332)
- [KEAP1 gene mutant form affects canalicular bile acid transport] which results in decreased abundance of Ursodeoxycholic Acid, in Liver (PMID 32738332)
- [[NFE2L2 gene mutant form affects the susceptibility to 1-(2-cyano-3,12-dioxooleana-1,9-dien-28-oyl) imidazole] which affects canalicular bile acid transport] which results in increased abundance of Ursodeoxycholic Acid, in Serum (PMID 32738332)
- [alpha-Tocopherol co-treated with Ursodeoxycholic Acid] inhibits the reaction [Amiodarone results in increased cell death], in Hepatocytes, Cells, Cultured (PMID 17487265)
- Ursodeoxycholic Acid affects the reaction [Amiodarone results in increased cell death], in Hepatocytes, Cells, Cultured (PMID 17487265)
- Ursodeoxycholic Acid inhibits the reaction [Deoxycholic Acid results in increased membrane lipid catabolic process], in Macrophages (PMID 8949657)
- [Ursodeoxycholic Acid results in increased negative regulation of chemokine-mediated signaling pathway] which results in increased negative regulation of cell migration, in Hepatocytes, Killer Cells, Natural, Cell Line (PMID 38244730)
- Ursodeoxycholic Acid results in increased negative regulation of chemokine-mediated signaling pathway, in Hepatocytes, Killer Cells, Natural, Cell Line (PMID 38244730)
- Ursodeoxycholic Acid inhibits the reaction [1-Naphthylisothiocyanate results in increased positive regulation of necrotic cell death], in Liver (PMID 37968239)
- Ursodeoxycholic Acid inhibits the reaction [3,5-diethoxycarbonyl-1,4-dihydrocollidine results in increased positive regulation of neutrophil extravasation], in Liver (PMID 38104874)
- [Methamphetamine results in decreased regulation of bile acid metabolic process] which results in decreased abundance of Ursodeoxycholic Acid, in Cecum (PMID 35688268)
- obeticholic acid inhibits the reaction [[Methamphetamine results in decreased regulation of bile acid metabolic process] which results in decreased abundance of Ursodeoxycholic Acid], in Cecum (PMID 35688268)
- [obeticholic acid results in decreased regulation of bile acid metabolic process] which results in increased abundance of Ursodeoxycholic Acid, in Cecum (PMID 35688268)
- [Polystyrenes affects regulation of bile acid metabolic process] which results in increased abundance of Ursodeoxycholic Acid, in Cecum (PMID 38291899)
- [diosbulbin B results in increased response to chemical] which results in decreased abundance of Ursodeoxycholic Acid, in Liver (PMID 32148032)
- [diosbulbin B results in increased response to chemical] which results in increased abundance of Ursodeoxycholic Acid, in Plasma (PMID 32148032)
- Ursodeoxycholic Acid analog inhibits the reaction [Tetradecanoylphorbol Acetate results in increased response to oxidative stress], in Liver, Kupffer Cells (PMID 21146893)
